Organism: Saccharomyces cerevisiae S288C
Assembly: Heteroheptamer

Components:
- BET3 (Trafficking protein particle complex subunit BET3, UniProt P36149), 2 copies
- TRS20 (Trafficking protein particle complex subunit 20, UniProt P38334), 1 copy
- TRS31 (Trafficking protein particle complex subunit 31, UniProt Q03337), 1 copy
- BET5 (Trafficking protein particle complex subunit BET5, UniProt Q03630), 1 copy
- TRS23 (Trafficking protein particle complex subunit 23, UniProt Q03784), 1 copy
- TRS33 (Trafficking protein particle complex subunit 33, UniProt Q99394), 1 copy

Evidence: physical interaction evidence used in manual assertion (ECO:0000353); intact:EBI-1172781
References: PMID 22669257

Complex: TRAPPI protein complex
Complex Portal accession: CPX-1940
Also called: TRAPPI; Transport protein particle I complex

Tethering complexes which provide the initial recognition event that links a particular vesicle with its target membrane. Participates in ER-Golgi transport and is a guanine nucleotide exchange factor for the Rab protein YPT1 (P01123). BET3 binds the SEC23 (P15303) subunit of the coat protein II (COPII) coat. BET3, BET5, TRS23, and TRS31 create a catalytic site for promoting GDP/GTP exchange in YPT1.

Properties: The seven globular subunits arrange side by side to generate a flat and elongated molecule with two extensive surfaces.

Gene Ontology: TRAPPI protein complex (GO:1990070); ER to Golgi vesicle-mediated transport (GO:0006888); guanyl-nucleotide exchange factor activity (GO:0005085)